Category: HEK293 cells
Organism: Homo sapiens
Source: UniProt tissue, tissue

Members (3):
1. AKAP17A, BNC2, TRERF1